PIGV, phosphatidylinositol glycan anchor biosynthesis, class V (Homo sapiens)
============================================================

Lipid-related gene in the LIPID MAPS Proteome Database (LMP004710). Gene ID 55650. UniProt Q9NUD9.

Synonyms: GPI-MT-II; HPMRS1; PIG-V
Map Location: 1p36.11
EC Number: 2.4.1.-
Summary: This gene encodes a mannosyltransferase enzyme involved in the biosynthesis of glycosylphosphatidylinositol (GPI). GPI is a complex glycolipid that functions as a membrane anchor for many proteins and plays a role in multiple cellular processes including protein sorting and signal transduction. The encoded protein is localized to the endoplasmic reticulum and transfers the second mannose to the GPI backbone. Mutations in this gene are associated with hyperphosphatasia mental retardation syndrome. Alternatively spliced transcript variants have been observed for this gene. [provided by RefSeq, Feb 2011]
Disease: Hyperphosphatasia with mental retardation syndrome 1 (HPMRS1) [MIM
Function: Alpha-1,6-mannosyltransferase involved in glycosylphosphatidylinositol-anchor biosynthesis. Transfers the second mannose to the glycosylphosphatidylinositol during GPI precursor assembly. {ECO
Pathway: Glycolipid biosynthesis; glycosylphosphatidylinositol- anchor biosynthesis.
Ptm: Not N-glycosylated.
Similarity: Belongs to the PIGV family.
Subcellular Location: Endoplasmic reticulum membrane ; Multi-pass membrane protein .
KEGG pathways: Glycosylphosphatidylinositol(GPI)-anchor biosynthesis; Metabolic pathways
Reactome pathways: Synthesis of glycosylphosphatidylinositol (GPI)
GO function: mannosyltransferase activity (IMP)
GO process: cellular protein metabolic process (TAS); C-terminal protein lipidation (TAS); GPI anchor biosynthetic process (IMP); mannosylation (IMP); post-translational protein modification (TAS); preassembly of GPI anchor in ER membrane (TAS)
GO component: endoplasmic reticulum membrane (IDA); integral component of membrane (NAS)
Domains: GPI_Mannosyltransferase_2